Automatic matches of the figure's words to Homo sapiens gene names (unchecked): TLR4, LBP, CD14, MYD88

Caption: Experiment protocol blueprints. This schematic diagram shows the mechanism of over-consumption of alcohol, and high sugar and fat diets (ACHSFDs) leading to metabolic hypertension (MH). BUDE regulated intestinal flora and improved the intestinal barrier, so as to reduce LPS production and infiltration into the blood circulation, inhibited the activation of the enteric-origin LPS/TLR4 pathway, and improved vascular endothelial function, thereby improving MH.
Paper: Buddleoside-Rich Chrysanthemum indicum L. Extract has a Beneficial Effect on Metabolic Hypertensive Rats by Inhibiting the Enteric-Origin LPS/TLR4 Pathway. Ya-Jun Wang, et al. Front Pharmacol. 2021;12:755140. PMC8532163, F9
Pathway figure: Buddleoside-Rich Chrysanthemum indicum L. Extract has a Beneficial Effect on Metabolic Hypertensive Rats by Inhibiting the Enteric-Origin LPS/TLR4 Pathway
